Drug: Rifalazil (USAN/INN)
KEGG drug D02550
Also called: RLZ

[Properties]
- Formula: C51H64N4O13
- Exact mass: 940.4470
- Mol weight: 941.07

[Efficacy]
- Antibacterial (antimycobacterial)

[Targets]
- DNA-directed RNA polymerase subunit beta

[Class]
- Antibacterial
- DG01966  Antitubercular
- DG01598  Rifamycin antibiotic

[Classification]
- Drug groups > Antibacterial > DG01966  Antitubercular > DG01598  Rifamycin antibiotic
- Antimicrobials > Antibacterials > Nucleic acid synthesis inhibitor > Rifamycin

[Comment]
- Rifamycin derivative

[Cross-references]
- CAS: 129791-92-0
- PubChem: 17396721
- ChEBI: 188526
- LigandBox: D02550
- J-GLOBAL: J406.601D
